# hydN-hypF

Organism: Escherichia coli K-12 MG1655
Source: RegulonDB 14.5
Location: 2835173-2838105, reverse strand
Promoter sequences: the transcription start is the capital letter

Genes in order:
1. hydN (b2713): putative electron transport protein HydN
2. hypF (b2712): carbamoyl--[HypE] ligase

Transcription units:
- hypF, from promoter hypFp1 (sigma70). Weak evidence, PMID 16115199.
- hypF, from promoter hypFp2 (sigma70), start -589 from hypF, sequence aatgtattggttgccgtacctgtgaagtagcgtgcgtggtttctcatcaggaaaatcaggActgtgcatcgctgaccccgg; repressed by Cra. Weak evidence, PMID 16115199.
- hypF, from promoter hypFp3 (sigma70), start -680 from hypF, sequence taaaaactggcatgatttgtgaatgtatcggcgcattaactgtcattgctggagaatttgAtgaaccgtttcatcattgct; repressed by Cra. Weak evidence, PMID 16115199.
- hydN, hypF, from promoter hydNp (sigma54), start -27 from hydN, sequence aattaatttccttaaataacagtaaattaaaaactggcatgatttgtgaatgtatcggcgCattaactgtcattgctggag; activated by FlhDC, FhlA-formate. Strong evidence, PMID 8661925.
